ginsenoside F2 (cpd23237) in ModelSEED biochemistry

formula C42H72O13, charge 0, mass 784.0; SMILES CC(C)=CCCC(C)(O[C@@H]1O[C@H](CO)[C@@H](O)[C@H](O)[C@H]1O)[C@H]1CC[C@]2(C)[C@@H]1[C@H](O)C[C@@H]1[C@@]3(C)CC[C@H](O[C@@H]4O[C@H](CO)[C@@H](O)[C@H](O)[C@H]4O)C(C)(C)[C@@H]3CC[C@]12C; InChIKey SWIROVJVGRGSPO-JBVRGBGGSA-N

Synonyms: (3beta,12beta)-20-(beta-D-glucopyranosyloxy)-12-hydroxydammar-24-en-3-yl beta-D-glucopyranoside

MetaCyc CPD-12100

Formed in:
- H2O + ginsenoside Rd <=> beta-D-Glucose + ginsenoside F2 (rxn21424)
- H2O + gypenoside XVII <=> beta-D-Glucose + ginsenoside F2 (rxn21425, EC 2.3.1.-)
- 2 H2O + ginsenoside Rb2 => D-Glucose + L-Arabinose + ginsenoside F2 (rxn41805)
- 2 H2O + ginsenoside Rc => D-Glucose + L-Arabinofuranose + ginsenoside F2 (rxn44525)
- UDP-glucose + ginsenoside Rh2 <=> UDP + H+ + ginsenoside F2 (rxn45214)
- H2O + gypenoside XVII <=> D-Glucose + ginsenoside F2 (rxn45320)
- UDP-glucose + (3beta,12beta)-3,12-dihydroxydammar-24-en-20-yl beta-D-glucopyranoside <=> UDP + H+ + ginsenoside F2 (rxn46266)
- H2O + ginsenoside Rd => D-Glucose + ginsenoside F2 (rxn47638)
- 2 H2O + ginsenoside Rb1 => 2 D-Glucose + ginsenoside F2 (rxn48113)
- 2 H2O + ginsenoside Rb3 <=> D-Glucose + Xylose + ginsenoside F2 (rxn48257)
Consumed in:
- H2O + ginsenoside F2 => D-Glucose + (3beta,12beta)-3,12-dihydroxydammar-24-en-20-yl beta-D-glucopyranoside (rxn41094, EC 3.2.1.193)
- UDP-glucose + ginsenoside F2 <=> UDP + H+ + ginsenoside Rd (rxn44067, EC 2.4.1.du)